Left side:
- cholate (outside): CHEBI:29747; formula C24H39O5, charge -1; SMILES C[C@H](CCC(=O)[O-])[C@H]1CC[C@H]2[C@@H]3[C@H](O)C[C@@H]4C[C@H](O)CC[C@]4(C)[C@H]3C[C@H](O)[C@]12C
Right side:
- cholate (inside): CHEBI:29747; formula C24H39O5, charge -1; SMILES C[C@H](CCC(=O)[O-])[C@H]1CC[C@H]2[C@@H]3[C@H](O)C[C@@H]4C[C@H](O)CC[C@]4(C)[C@H]3C[C@H](O)[C@]12C
Reaction SMILES (left to right): [H][C@@]12C[C@H](O)CC[C@]1(C)[C@@]1([H])C[C@H](O)[C@@]3(C)[C@@]([H])(CC[C@]3([H])[C@H](C)CCC(=O)[O-])[C@]1([H])[C@H](O)C2>>[H][C@@]12C[C@H](O)CC[C@]1(C)[C@@]1([H])C[C@H](O)[C@@]3(C)[C@@]([H])(CC[C@]3([H])[C@H](C)CCC(=O)[O-])[C@]1([H])[C@H](O)C2
Status: approved, transport across a membrane, chemically balanced.

Literature: PMID:7557095

These participants make up RHEA:72683: cholate(out) = cholate(in)
Cross-references: Reactome R-HSA-193399.3; Reactome R-HSA-194130.5; Reactome R-HSA-9733964.2; EcoCyc TRANS-RXN0-527; MetaCyc TRANS-RXN0-527
